gypenoside
Rattus norvegicus, Comparative Toxicogenomics Database, MeSH C474918

Gypenoside analog results in increased phosphorylation of protein:
- Akt1, Gsk3b (PMID 24726523)

Gypenoside results in increased expression of mRNA:
- Gclc (PMID 16806111)

Interactions in context:
- gypenoside inhibits the reaction [dimethyl-N-acetylmuramyl-alanylglutamate results in increased expression of BAX protein] (PMID 16806111)
- gypenoside inhibits the reaction [dimethyl-N-acetylmuramyl-alanylglutamate results in decreased expression of BCL2 protein] (PMID 16806111)
- gypenoside inhibits the reaction [dimethyl-N-acetylmuramyl-alanylglutamate results in decreased expression of GCLC mRNA] (PMID 16806111)
- 2-(4-morpholinyl)-8-phenyl-4H-1-benzopyran-4-one inhibits the reaction [gypenoside analog results in increased phosphorylation of GSK3B protein] (PMID 24726523)
- Fulvestrant inhibits the reaction [gypenoside analog results in increased phosphorylation of GSK3B protein] (PMID 24726523)
- gypenoside inhibits the reaction [dimethyl-N-acetylmuramyl-alanylglutamate results in decreased activity of GSR protein] (PMID 16806111)
- gypenoside inhibits the reaction [dimethyl-N-acetylmuramyl-alanylglutamate results in decreased expression of GSR mRNA] (PMID 16806111)
- 2-(4-morpholinyl)-8-phenyl-4H-1-benzopyran-4-one inhibits the reaction [gypenoside analog results in increased expression of and results in increased activity of HMOX1 protein] (PMID 24726523)
- Fulvestrant inhibits the reaction [gypenoside analog results in increased expression of and results in increased activity of HMOX1 protein] (PMID 24726523)
- gypenoside analog results in increased expression of and results in increased activity of HMOX1 protein (PMID 24726523)
- NFE2L2 mutant form inhibits the reaction [gypenoside analog results in increased expression of and results in increased activity of HMOX1 protein] (PMID 24726523)
- 2-(4-morpholinyl)-8-phenyl-4H-1-benzopyran-4-one analog inhibits the reaction [gypenoside analog affects the localization of NFE2L2 protein] (PMID 24726523)
- Fulvestrant inhibits the reaction [gypenoside analog affects the localization of NFE2L2 protein] (PMID 24726523)

Effects on cell and tissue processes:
- Fulvestrant inhibits the reaction [gypenoside analog inhibits the reaction [APP protein alternative form results in increased autophagy]], in PC12 Cells (PMID 24726523)
- gypenoside analog inhibits the reaction [APP protein alternative form results in increased autophagy], in PC12 Cells (PMID 24726523)
- 2-(4-morpholinyl)-8-phenyl-4H-1-benzopyran-4-one inhibits the reaction [gypenoside analog inhibits the reaction [APP protein alternative form results in decreased cell population proliferation]], in PC12 Cells (PMID 24726523)
- Fulvestrant inhibits the reaction [gypenoside analog inhibits the reaction [APP protein alternative form results in decreased cell population proliferation]], in PC12 Cells (PMID 24726523)
- gypenoside analog inhibits the reaction [APP protein alternative form results in decreased cell population proliferation], in PC12 Cells (PMID 24726523)
- NFE2L2 mutant form inhibits the reaction [gypenoside analog inhibits the reaction [APP protein alternative form results in decreased cell population proliferation]], in PC12 Cells (PMID 24726523)
- tin protoporphyrin IX inhibits the reaction [gypenoside analog inhibits the reaction [APP protein alternative form results in decreased cell population proliferation]], in PC12 Cells (PMID 24726523)
- Fulvestrant inhibits the reaction [gypenoside analog inhibits the reaction [APP protein alternative form results in increased mitochondrial depolarization]], in PC12 Cells (PMID 24726523)
- gypenoside analog inhibits the reaction [APP protein alternative form results in increased mitochondrial depolarization], in PC12 Cells (PMID 24726523)
- 2-(4-morpholinyl)-8-phenyl-4H-1-benzopyran-4-one inhibits the reaction [gypenoside analog inhibits the reaction [APP protein alternative form results in increased reactive oxygen species metabolic process]], in PC12 Cells (PMID 24726523)
- Fulvestrant inhibits the reaction [gypenoside analog inhibits the reaction [APP protein alternative form results in increased reactive oxygen species metabolic process]], in PC12 Cells (PMID 24726523)
- gypenoside analog inhibits the reaction [APP protein alternative form results in increased reactive oxygen species metabolic process], in PC12 Cells (PMID 24726523)
- tin protoporphyrin IX inhibits the reaction [gypenoside analog inhibits the reaction [APP protein alternative form results in increased reactive oxygen species metabolic process]], in PC12 Cells (PMID 24726523)
- Fulvestrant inhibits the reaction [gypenoside analog inhibits the reaction [APP protein alternative form results in increased release of cytochrome c from mitochondria]], in PC12 Cells (PMID 24726523)
- gypenoside analog inhibits the reaction [APP protein alternative form results in increased release of cytochrome c from mitochondria], in PC12 Cells (PMID 24726523)
